Left side:
- chloroethene: CHEBI:28509; formula C2H3Cl, charge 0; SMILES C=CCl
- reduced [NADPH--hemoprotein reductase]: GENERIC:11964; reactive part FMNH2 (CHEBI:57618)
- O2 [dioxygen]: CHEBI:15379; formula O2, charge 0; SMILES O=O
Right side:
- chloroethylene oxide [2-chlorooxirane]: CHEBI:29129; formula C2H3ClO, charge 0; SMILES ClC1CO1
- oxidized [NADPH--hemoprotein reductase]: GENERIC:11965; reactive part FMN (CHEBI:58210)
- H2O [water]: CHEBI:15377; formula H2O, charge 0; SMILES O
- H(+) [hydron]: CHEBI:15378; formula H, charge 1; SMILES [H+]
Reaction SMILES (left to right): C=CCl.CC1=C(C)C=C2C(=C1)NC1=C(NC(=O)NC1=O)N2C[C@H](O)[C@H](O)[C@H](O)COP(=O)([O-])[O-].O=O>>ClC1CO1.CC1=C(C)C=C2C(=C1)/N=C1/C(=O)[N-]C(=O)N=C1N2C[C@H](O)[C@H](O)[C@H](O)COP(=O)([O-])[O-].[H]O[H].[H+]
Status: approved, chemically balanced.

Literature: PMID:497175, PMID:1664256

These participants make up RHEA:83555: chloroethene + reduced [NADPH--hemoprotein reductase] + O2 = chloroethylene oxide + oxidized [NADPH--hemoprotein reductase] + H2O + H(+)
